Ortholog: BTB/POZ domain-containing protein KCTD11
KEGG ortholog K21920
Symbol: KCTD11
EC: 2.3.2.27

Functional classification:
* KEGG Orthology (KO) > Brite Hierarchies > Protein families: genetic information processing > Ubiquitin system
* Enzymes > 2. Transferases > 2.3  Acyltransferases > 2.3.2  Aminoacyltransferases > 2.3.2.27  RING-type E3 ubiquitin transferase
* Ubiquitin system > Ubiquitin ligases (E3) > Multi subunit type E3 > Cul3 complex > Adoptor and target recognizing subunit (BTB)

Genes in model organisms:
* Homo sapiens (human): KCTD11
* Mus musculus (house mouse): Kctd11
* Rattus norvegicus (rat): Kctd11

References:
* Di Marcotullio L et al. REN(KCTD11) is a suppressor of Hedgehog signaling and is deleted in human medulloblastoma. Proc Natl Acad Sci U S A 101:10833-8 (2004) doi:10.1073/pnas.0400690101
